Lanosterol biosynthesis in Ganoderma lucidum (Ling zhi medicinal fungus) (Bracket fungus)

Class: Terpene metabolism

Sub-pathway: lanosterol from farnesyl diphosphate
Step 1 of 3: Squalene synthase, gene SQS, UniProt A0SJQ5, EC 2.5.1.21
  2 (2E,6E)-farnesyl diphosphate + NADPH + H(+) => squalene + 2 diphosphate + NADP(+) [RHEA:32295] PMID:18051320
  2 (2E,6E)-farnesyl diphosphate + NADH + H(+) => squalene + 2 diphosphate + NAD(+) [RHEA:32299] PMID:18051320
  Cofactors: Mg(2+)
  Evidence for the pathway: by similarity
Step 3 of 3: Lanosterol synthase, gene LS, UniProt D7NJ68, EC 5.4.99.7
  (S)-2,3-epoxysqualene => lanosterol [RHEA:14621]
  Location: Lipid droplet. Endoplasmic reticulum membrane; Peripheral membrane protein
  Function: Lanosterol synthase; part of the third module of ergosterol biosynthesis pathway that includes the late steps of the pathway (By similarity). The third module or late pathway involves the ergosterol synthesis itself through consecutive reactions that mainly occur in the endoplasmic reticulum (ER) membrane (By similarity). Firstly, the squalene synthase SQS catalyzes the condensation of 2 farnesyl pyrophosphate moieties to form squalene, which is the precursor of all steroids (PubMed:18051320). Secondly, the squalene epoxidase catalyzes the stereospecific oxidation of squalene to (S)-2,3-epoxysqualene, which is considered to be a rate-limiting enzyme in steroid biosynthesis (By similarity). Then, the lanosterol synthase LS catalyzes the cyclization of (S)-2,3 oxidosqualene to lanosterol, a reaction that forms the sterol core (PubMed:20460708). In the next steps, lanosterol is transformed to ergosterol via a complex process involving various demethylation, reduction and desaturation reactions (By similarity). Lanosterol is also an intermediate in the biosynthesis of triterpenes such as ganoderic acids (GA), a group of highly oxygenated lanostane-type triterpenoids which are well recognized as a main group of unique bioactive compounds in the medicinal mushroom Ganoderma lucidum (Probable).
  Evidence for the pathway: by similarity
